Regulon: FixK regulon
Species: Phenylobacterium zucineum HLK1
Database: RegPrecise 3
Biological process: Oxidative stress response; Nitrogen fixation
Effector: Oxygen
Regulator family: CRP
Regulator locus tag: PHZ_p0186, PHZ_c2798
Regulog: FixK - Caulobacterales
Regulator type: Transcription factor
Regulation mode: activator (repressor)
Size: 10 genes in 3 operons
Method: comparative genomics reconstruction; positions are relative to the first gene's start codon

Regulated operons:
Operon hemN
  Site: TCCTTGATCTGAATCAGGGC at -52 (score 5.3)
  hemN (PHZ_c2806): Coproporphyrinogen III oxidase, oxygen-independent (EC 1.3.99.22)
Operon ccoN-ccoO-ccoQ-ccoP-ccoG-ccoH-ccoI-ccoS
  Site: GCCTTGACCGATATCAAGGC at -40 (score 6)
  ccoN (PHZ_c2814): Cytochrome c oxidase subunit CcoN (EC 1.9.3.1)
  ccoO (PHZ_c2813): Cytochrome c oxidase subunit CcoO (EC 1.9.3.1)
  ccoQ (PHZ_c2812): Cytochrome c oxidase subunit CcoQ (EC 1.9.3.1)
  ccoP (PHZ_c2811): Cytochrome c oxidase subunit CcoP (EC 1.9.3.1)
  ccoG (PHZ_c2810): Type cbb3 cytochrome oxidase biogenesis protein CcoG, involved in Cu oxidation
  ccoH (PHZ_c2809): Type cbb3 cytochrome oxidase biogenesis protein CcoH
  ccoI (PHZ_c2808): Type cbb3 cytochrome oxidase biogenesis protein CcoI; Copper-translocating P-type ATPase (EC 3.6.3.4)
  ccoS (PHZ_c2807): Type cbb3 cytochrome oxidase biogenesis protein CcoS, involved in heme b insertion
Operon fixK
  Site: GATGTGACGGCGATCAAAGC at -136 (score 5)
  fixK (PHZ_c2798): Nitrogen fixation and oxygen response transcriptional regulator FixK, Crp family
